Organism: Homo sapiens
Source: PhosphoSitePlus regulatory sites

Modified sites with a known effect (5):
- S226 phosphorylation: LNPQWNEsFTFKLKP | domain C2 | function: molecular association, regulation; enzymatic activity, induced | protein binding: RhoGDI beta (induced) | PMID 26414765
- T228 phosphorylation: PQWNESFtFKLKPSD | domain C2 | function: molecular association, regulation; enzymatic activity, induced | protein binding: RhoGDI beta (induced) | PMID 26414765
- T638 phosphorylation: TRGQPVLtPPDQLVI | domain Pkinase_C | function: molecular association, regulation; intracellular localization; phosphorylation; enzymatic activity, induced | process: cell cycle regulation | protein binding: CD82 (induced) | note: phosphorylation of PKCA induces phosphorylation of EGFR; Requires dual phosphorylation to locate to pericentrion. | PMID 17504762; 17942932
- S657 phosphorylation: QSDFEGFsYVNPQFV | domain Pkinase_C | function: intracellular localization; phosphorylation; enzymatic activity, induced | process: carcinogenesis, induced; cell growth, induced; cytoskeletal reorganization; signaling pathway regulation | PMID 17504762; 22521536; 35132180
- Y658 phosphorylation: SDFEGFSyVNPQFVH | domain Pkinase_C | function: intracellular localization | PMID 16627824

Protein: PRKCA (protein kinase C alpha)
Protein type: EC 2.7.11.13; KINASE; Kinase, protein; Oncoprotein; Protein kinase, AGC; Protein kinase, Ser/Thr (non-receptor)
UniProt: P17252
